# BglR regulon

Organism: Thermus thermophilus HB27
Source: RegPrecise 3
Regulator type: Transcription factor
Regulation mode: repressor
Size: 5 genes in 1 operons
Method: comparative genomics reconstruction; positions are relative to the first gene's start codon

Regulated operons:
Operon bglR-bglE-bglF-bglG-bglB
  Site: TCTTGCAAGCGCTTTCAACA at -21 (score 6.3)
  bglR (TTP0038): Transcriptional regulator for beta-glucoside utilization, LacI family
  bglE (TTP0039): Predicted beta-glucoside ABC transporter, periplasmic component
  bglF (TTP0040): Predicted beta-glucoside ABC transporter, permease component
  bglG (TTP0041): Predicted beta-glucoside ABC transporter, permease component
  bglB (TTP0042): Beta-glucosidase (EC 3.2.1.21)

Biological process: Beta-glucosides utilization
Effector: Beta-glucoside
Regulator family: LacI
Regulator locus tag: TTP0038
Regulog: BglR - Deinococcus-Thermus
